Curated chemical-gene interactions, Comparative Toxicogenomics Database
Organism: Mus musculus

The compound results in increased expression of mRNA:
- Abcc2, Abcc3, Abcc4, Cyp7a1, Slc10a2, Slc51a (PMID 19581390)
- Cyp24a1, S100g, Trpv5, Trpv6 (PMID 18180267)

The compound results in increased expression of protein:
- Abcc4 (PMID 19581390)

The compound results in increased activity of protein:
- Vdr (PMID 17997857)

Interactions in context:
- the compound inhibits the reaction [[Azoxymethane co-treated with Dextran Sulfate] results in increased expression of TK1 mRNA] (PMID 17893519)
- [the compound results in increased activity of VDR protein] which results in increased metabolism of Bile Acids and Salts (PMID 19581390)

Compound: alfacalcidol (MeSH C008088)
